Alternate Carbon Metabolism in Escherichia coli str. K-12 substr. MG1655
Subsystem of iJR904, a genome-scale metabolic model of Escherichia coli str. K-12 substr. MG1655. It holds 130 reactions and 128 genes.

reaction | equation | compartment | EC | gene rule | PMID
ALCD19: Alcohol dehydrogenase (glycerol) | D-Glyceraldehyde + H+ + Nicotinamide adenine dinucleotide - reduced <=> Glycerol + Nicotinamide adenine dinucleotide | cytosol | 1.1.1.72, 1.1.1.21 | frmA | -
GLYCDx: Glycerol dehydrogenase | Glycerol + Nicotinamide adenine dinucleotide => Dihydroxyacetone + H+ + Nicotinamide adenine dinucleotide - reduced | cytosol | 1.1.1.6 | gldA | -
DHAPT: Dihydroxyacetone phosphotransferase | Dihydroxyacetone + Phosphoenolpyruvate => Dihydroxyacetone phosphate + Pyruvate | cytosol | 2.7.1.121 | ptsH and dhaK and dhaL and ptsI and dhaM | -
FCLPA: L-fuculose 1-phosphate aldolase | L-Fuculose 1-phosphate <=> Dihydroxyacetone phosphate + L-Lactaldehyde | cytosol | 4.1.2.17 | fucA or ygbL | -
G3PD2: Glycerol-3-phosphate dehydrogenase (NADP) | Glycerol 3-phosphate + Nicotinamide adenine dinucleotide phosphate <=> Dihydroxyacetone phosphate + H+ + Nicotinamide adenine dinucleotide phosphate - reduced | cytosol | 1.1.1.94 | gpsA | -
RMPA: Rhamnulose-1-phosphate aldolase | L-Rhamnulose 1-phosphate <=> Dihydroxyacetone phosphate + L-Lactaldehyde | cytosol | 4.1.2.19 | rhaD | -
TGBPA: Tagatose-bisphosphate aldolase | D-Tagatose 1,6-biphosphate <=> Dihydroxyacetone phosphate + Glyceraldehyde 3-phosphate | cytosol | 4.1.2.40 | (kbaY and kbaZ) or (gatY and gatZ) | -
DDPGALA: 2-dehydro-3-deoxy-6-phosphogalactonate aldolase | 2-Dehydro-3-deoxy-D-galactonate 6-phosphate <=> Glyceraldehyde 3-phosphate + Pyruvate | cytosol | 4.1.2.21, 4.1.2.55 | b3692 | -
MCITL2: Methylisocitrate lyase | Methylisocitrate <=> Pyruvate + Succinate | cytosol | 4.1.3.30 | prpB | -
PPCSCT: Propanoyl-CoA: succinate CoA-transferase | Propanoyl-CoA + Succinate => Propionate (n-C3:0) + Succinyl-CoA | cytosol | 2.8.3.1 | scpC | -
ACCOAL: Acetate-CoA ligase (ADP-forming) | ATP + Coenzyme A + Propionate (n-C3:0) => ADP + Phosphate + Propanoyl-CoA | cytosol | 6.2.1.13 | prpE | -
MCITS: 2-methylcitrate synthase | H2O + Oxaloacetate + Propanoyl-CoA => 2-Methylcitrate + Coenzyme A + H+ | cytosol | 2.3.3.5 | prpC | -
MCITD: 2-methylcitrate dehydratase | 2-Methylcitrate => Cis-2-Methylaconitate + H2O | cytosol | 4.2.1.79 | prpD | -
MICITDr: 2-methylisocitrate dehydratase | Cis-2-Methylaconitate + H2O => Methylisocitrate | cytosol | 4.2.1.99 | acnA or acnB | -
PTA2: Phosphate acetyltransferase | Phosphate + Propanoyl-CoA => Coenzyme A + Propanoyl phosphate | cytosol | 2.3.1.8, 2.3.1.222 | pta | -
PPAKr: Propionate kinase | ADP + Propanoyl phosphate <=> ATP + Propionate (n-C3:0) | cytosol | 2.7.2.15 | tdcD | -
MMM2: Methylmalonyl-CoA mutase | Succinyl-CoA => (R)-Methylmalonyl-CoA | cytosol | 5.4.99.2 | scpA | -
MME: Methylmalonyl-CoA epimerase | (R)-Methylmalonyl-CoA <=> (S)-Methylmalonyl-CoA | cytosol | 5.1.99.1 | - | -
MMCD: Methylmalonyl-CoA decarboxylase | H+ + (S)-Methylmalonyl-CoA => CO2 + Propanoyl-CoA | cytosol | 4.1.1.9, 4.1.1.41 | scpB | -
LCADi_copy1: Lactaldehyde dehydrogenase | H2O + L-Lactaldehyde + Nicotinamide adenine dinucleotide <=> 2 H+ + L-Lactate + Nicotinamide adenine dinucleotide - reduced | cytosol | 1.2.1.22 | puuC or aldA or frmA or aldB | -
LCADi_copy2: Lactaldehyde dehydrogenase | H2O + L-Lactaldehyde + Nicotinamide adenine dinucleotide => 2 H+ + L-Lactate + Nicotinamide adenine dinucleotide - reduced | cytosol | 1.2.1.22 | adhE | -
LCARS: Lacaldehyde reductase (S-propane-1,2-diol forming) | H+ + L-Lactaldehyde + Nicotinamide adenine dinucleotide - reduced <=> (S)-Propane-1,2-diol + Nicotinamide adenine dinucleotide | cytosol | 1.1.1.77 | fucO | -
GLYK: Glycerol kinase | ATP + Glycerol => ADP + Glycerol 3-phosphate + H+ | cytosol | 2.7.1.30 | glpK | -
ALTRH: Altronate hydrolase | D-Altronate => 2-Dehydro-3-deoxy-D-gluconate + H2O | cytosol | 4.2.1.7 | uxaA | -
DDGLK: 2-dehydro-3-deoxygluconokinase | 2-Dehydro-3-deoxy-D-gluconate + ATP => 2-Dehydro-3-deoxy-D-gluconate 6-phosphate + ADP + H+ | cytosol | 2.7.1.45, 2.7.1.178 | kdgK | -
2DGLCNRx: 2-dehydro-D-gluconate reductase (NADH) | 2-Dehydro-D-gluconate + H+ + Nicotinamide adenine dinucleotide - reduced => D-Gluconate + Nicotinamide adenine dinucleotide | cytosol | - | ghrB | -
5DGLCNR: 5-dehydro-D-gluconate reductase | 5-Dehydro-D-gluconate + H+ + Nicotinamide adenine dinucleotide phosphate - reduced <=> D-Gluconate + Nicotinamide adenine dinucleotide phosphate | cytosol | 1.1.1.69 | idnO | -
GNK: Gluconokinase | ATP + D-Gluconate => 6-Phospho-D-gluconate + ADP + H+ | cytosol | 2.7.1.12 | idnK or gntK | -
2DGLCNRy: 2-dehydro-D-gluconate reductase (NADPH) | 2-Dehydro-D-gluconate + H+ + Nicotinamide adenine dinucleotide phosphate - reduced => D-Gluconate + Nicotinamide adenine dinucleotide phosphate | cytosol | 1.1.1.215 | ghrB | -
ARAI: L-arabinose isomerase | L-Arabinose <=> L-Ribulose | cytosol | 5.3.1.4, 5.3.1.5 | araA | -
RBK_L1: L-ribulokinase (L-ribulose) | ATP + L-Ribulose => ADP + H+ + L-Ribulose 5-phosphate | cytosol | 2.7.1.16 | araB | -
RBP4E: L-ribulose-phosphate 4-epimerase | L-Ribulose 5-phosphate <=> D-Xylulose 5-phosphate | cytosol | 5.1.3.4 | araD or sgbE or ulaF | -
3HCINNMH: 3-hydroxycinnamate hydroxylase | 3-hydroxycinnamic acid + H+ + Nicotinamide adenine dinucleotide - reduced + O2 => 2,3-dihydroxicinnamic acid + H2O + Nicotinamide adenine dinucleotide | cytosol | 1.14.13.127 | mhpA | -
DHCINDO_1: 2,3-dihydroxycinnamate 1,2-dioxygenase | 2,3-dihydroxicinnamic acid + O2 => 2-hydroxy-6-ketononatrienedioate | cytosol | 1.13.11.16 | mhpB | -
HKNTDH_1: 2-hydroxy-6-ketononotrienedioate hydrolase | H2O + 2-hydroxy-6-ketononatrienedioate => Fumarate + 2 H+ + 2-Oxopent-4-enoate | cytosol | 3.7.1.14 | mhpC | -
OP4ENH: 2-oxopent-4-enoate hydratase | H2O + 2-Oxopent-4-enoate => 4-Hydroxy-2-oxopentanoate | cytosol | 4.2.1.80 | mhpD | -
HOPNTAL: 4-hydroxy-2-oxopentanoate aldolase | 4-Hydroxy-2-oxopentanoate => Acetaldehyde + Pyruvate | cytosol | 4.1.3.39, 4.1.2.n4 | mhpE | -
ALDD2x: Aldehyde dehydrogenase (acetaldehyde, NAD) | Acetaldehyde + H2O + Nicotinamide adenine dinucleotide => Acetate + 2 H+ + Nicotinamide adenine dinucleotide - reduced | cytosol | 1.2.1.3, 1.2.1.5 | puuC | -
ACALD: Acetaldehyde dehydrogenase (acetylating) | Acetaldehyde + Coenzyme A + Nicotinamide adenine dinucleotide => Acetyl-CoA + H+ + Nicotinamide adenine dinucleotide - reduced | cytosol | 1.2.1.10 | mhpF | -
ACACCT: Acetyl-CoA:acetoacetyl-CoA transferase | Acetoacetate + Acetyl-CoA => Acetoacetyl-CoA + Acetate | cytosol | 2.8.3.9, 2.8.3.8 | atoA and atoD | -
BUTCT: Acetyl-CoA:butyrate-CoA transferase | Acetyl-CoA + Butyrate (n-C4:0) => Acetate + Butanoyl-CoA | cytosol | 2.8.3.8 | atoA and atoD | -
FAO4: Fatty acid oxidation (Butanoyl-CoA ) | Butanoyl-CoA + Flavin adenine dinucleotide oxidized + H2O + Nicotinamide adenine dinucleotide => Acetoacetyl-CoA + Flavin adenine dinucleotide reduced + H+ + Nicotinamide adenine dinucleotide - reduced | cytosol | - | fadE and fadB | -
3HPPPNH: 3-(3-hydroxy-phenyl)propionate hydroxylase | 3-(3-hydroxy-phenyl)propionate + H+ + Nicotinamide adenine dinucleotide - reduced + O2 => 3-(2,3-Dihydroxyphenyl)propanoate + H2O + Nicotinamide adenine dinucleotide | cytosol | 1.14.13.127 | mhpA | -
HPPPNDO_1: 2,3-dihydroxypheylpropionate 1,2-dioxygenase | 3-(2,3-Dihydroxyphenyl)propanoate + O2 => 2-Hydroxy-6-oxonona-2,4-diene-1,9-dioate | cytosol | 1.13.11.16 | mhpB | -
HKNDDH_1: 2-hydroxy-6-ketonona-2,4-dienedioic acid hydrolase | H2O + 2-Hydroxy-6-oxonona-2,4-diene-1,9-dioate => 2 H+ + 2-Oxopent-4-enoate + Succinate | cytosol | 3.7.1.14 | mhpC | -
ACNML: N-Acetylneuraminate lyase | N-Acetylneuraminate => N-Acetyl-D-mannosamine + Pyruvate | cytosol | 4.1.3.3 | nanA | -
A5PISO: Arabinose-5-phosphate isomerase | D-Ribulose 5-phosphate <=> D-Arabinose 5-phosphate | cytosol | 5.3.1.13 | - | -
AB6PGH: Arbutin 6-phosphate glucohydrolase | Arbutin 6-phosphate + H2O => D-Glucose 6-phosphate + Hydroquinone | cytosol | 3.2.1.86 | bglA | -
PGMT: Phosphoglucomutase | D-Glucose 1-phosphate <=> D-Glucose 6-phosphate | cytosol | 5.4.2.2, 5.4.2.8, 5.4.2.5 | pgm or yqaB | -
TRE6PS: Alpha,alpha-trehalose-phosphate synthase (UDP-forming) | D-Glucose 6-phosphate + UDPglucose => H+ + Alpha,alpha'-Trehalose 6-phosphate + UDP | cytosol | 2.4.1.15 | otsA | -
TRE6PH: Trehalose-6-phosphate hydrolase | H2O + Alpha,alpha'-Trehalose 6-phosphate => D-Glucose 6-phosphate + D-Glucose | cytosol | 3.2.1.93, 3.2.1.122 | treC | -
TRE6PP: Trehalose-phosphatase | H2O + Alpha,alpha'-Trehalose 6-phosphate => Phosphate + Trehalose | cytosol | 3.1.3.12 | otsB | -
TREH: Alpha,alpha-trehalase | H2O + Trehalose => 2 D-Glucose | cytosol | 3.2.1.28 | treF | -
AGDC: N-acetylglucosamine-6-phosphate deacetylase | N-Acetyl-D-glucosamine 6-phosphate + H2O => Acetate + D-Glucosamine 6-phosphate | cytosol | 3.5.1.25 | nagA | -
G6PDA: Glucosamine-6-phosphate deaminase | D-Glucosamine 6-phosphate + H2O => D-Fructose 6-phosphate + Ammonium | cytosol | 3.5.99.6 | nagB | -
M1PD: Mannitol-1-phosphate 5-dehydrogenase | D-Mannitol 1-phosphate + Nicotinamide adenine dinucleotide <=> D-Fructose 6-phosphate + H+ + Nicotinamide adenine dinucleotide - reduced | cytosol | 1.1.1.17 | mtlD | -
MAN6PI: Mannose-6-phosphate isomerase | D-Mannose 6-phosphate <=> D-Fructose 6-phosphate | cytosol | 5.3.1.8 | manA | -
SBTPD: Sorbitol-6-phosphate dehydrogenase | Nicotinamide adenine dinucleotide + D-Sorbitol 6-phosphate <=> D-Fructose 6-phosphate + H+ + Nicotinamide adenine dinucleotide - reduced | cytosol | 1.1.1.140 | srlD | -
CINNDO: Cinnamate dioxygenase | Trans-Cinnamate + H+ + Nicotinamide adenine dinucleotide - reduced + O2 => Cis-3-(3-carboxyethenyl)-3,5-cyclohexadiene-1,2-diol + Nicotinamide adenine dinucleotide | cytosol | 1.14.12.19 | hcaD and hcaF and hcaE and hcaC | -
DHCIND: 2,3-dihydroxycinnamate dehydrogenase | Cis-3-(3-carboxyethenyl)-3,5-cyclohexadiene-1,2-diol + Nicotinamide adenine dinucleotide => 2,3-dihydroxicinnamic acid + H+ + Nicotinamide adenine dinucleotide - reduced | cytosol | 1.3.1.87 | hcaB | -
DKGLCNR1: 2,5-diketo-D-gluconate reductase | 2,5-diketo-D-gluconate + H+ + Nicotinamide adenine dinucleotide phosphate - reduced => 2-Dehydro-L-gulonate + Nicotinamide adenine dinucleotide phosphate | cytosol | - | dkgB or dkgA | -
2DGULRx: 2-dehydro-L-gulonate reductase (NADH) | 2-Dehydro-L-gulonate + H+ + Nicotinamide adenine dinucleotide - reduced => L-Idonate + Nicotinamide adenine dinucleotide | cytosol | - | ghrB | -
IDOND: L-idonate 5-dehydrogenase | 5-Dehydro-D-gluconate + H+ + Nicotinamide adenine dinucleotide - reduced <=> L-Idonate + Nicotinamide adenine dinucleotide | cytosol | 1.1.1.264, 1.1.1.366 | idnD | -
2DGULRy: 2-dehydro-L-gulonate reductase (NADPH) | 2-Dehydro-L-gulonate + H+ + Nicotinamide adenine dinucleotide phosphate - reduced => L-Idonate + Nicotinamide adenine dinucleotide phosphate | cytosol | - | ghrB | -
DKGLCNR2x: 2,5-diketo-D-gluconate reductase (NADH) | 2,5-diketo-D-gluconate + H+ + Nicotinamide adenine dinucleotide - reduced => 5-Dehydro-D-gluconate + Nicotinamide adenine dinucleotide | cytosol | - | ghrB | -
IDOND2: L-indonate 5-dehydrogenase (NADP) | 5-Dehydro-D-gluconate + H+ + Nicotinamide adenine dinucleotide phosphate - reduced => L-Idonate + Nicotinamide adenine dinucleotide phosphate | cytosol | 1.1.1.264 | idnD | -
DKGLCNR2y: 2,5-diketo-D-gluconate reductase (NADPH) | 2,5-diketo-D-gluconate + H+ + Nicotinamide adenine dinucleotide phosphate - reduced => 5-Dehydro-D-gluconate + Nicotinamide adenine dinucleotide phosphate | cytosol | 1.1.1.215 | ghrB | -
DOGULNR: 2,3 dioxo-L-gulonate reductase | 2,3-Dioxo-L-gulonate + H+ + Nicotinamide adenine dinucleotide - reduced => 3-Dehydro-L-gulonate + Nicotinamide adenine dinucleotide | cytosol | 1.1.1.130 | yiaK | -
FCI: L-fucose isomerase | L-Fucose <=> L-fuculose | cytosol | 5.3.1.3 | fucI | -
FCLK: L-fuculokinase | ATP + L-fuculose => ADP + L-Fuculose 1-phosphate + H+ | cytosol | 2.7.1.51 | fucK | -
FFSD: Beta-fructofuranosidase | H2O + Sucrose 6-phosphate => D-Fructose + D-Glucose 6-phosphate | cytosol | 3.2.1.26 | - | -
XYLI2: Xylose isomerase | D-Fructose => D-Glucose | cytosol | 5.3.1.5 | xylA | -
FRUK: Fructose-1-phosphate kinase | ATP + D-Fructose 1-phosphate => ADP + D-Fructose 1,6-bisphosphate + H+ | cytosol | 2.7.1.56 | fruK | -
GALCTD: Galactarate dehydratase | D-Galactarate => 5-Dehydro-4-deoxy-D-glucarate + H2O | cytosol | 4.2.1.42 | garD | -
GLCRAL: 5-dehydro-4-deoxyglucarate aldolase | 5-Dehydro-4-deoxy-D-glucarate => 2-Hydroxy-3-oxopropanoate + Pyruvate | cytosol | 4.1.2.20 | garL | -
HPYRI: Hydroxypyruvate isomerase | Hydroxypyruvate <=> 2-Hydroxy-3-oxopropanoate | cytosol | 5.3.1.22 | hyi | -
GALCTND: Galactonate dehydratase | D-Galactonate => 2-Dehydro-3-deoxy-D-galactonate + H2O | cytosol | 4.2.1.140, 4.2.1.6 | b3692 | -
DDGALK: 2-dehydro-3-deoxygalactonokinase | 2-Dehydro-3-deoxy-D-galactonate + ATP => 2-Dehydro-3-deoxy-D-galactonate 6-phosphate + ADP + H+ | cytosol | 2.7.1.58, 2.7.1.178 | dgoK | -
GALS3: A-galactosidase (melibiose) | H2O + Melibiose => D-Galactose + D-Glucose | cytosol | 3.2.1.22 | melA | -
GALKr: Galactokinase | ATP + D-Galactose <=> ADP + Alpha-D-Galactose 1-phosphate + H+ | cytosol | 2.7.1.6 | galK or wcaK | -
UGLT: UDPglucose--hexose-1-phosphate uridylyltransferase | Alpha-D-Galactose 1-phosphate + UDPglucose <=> D-Glucose 1-phosphate + UDPgalactose | cytosol | 2.7.7.12 | galT | -
GALUi_copy1: UTP-glucose-1-phosphate uridylyltransferase (irreversible) | D-Glucose 1-phosphate + H+ + UTP <=> Diphosphate + UDPglucose | cytosol | 2.7.7.9, 2.7.7.64 | galU | -
UDPG4E: UDPglucose 4-epimerase | UDPglucose <=> UDPgalactose | cytosol | 5.1.3.2 | galE | -
MLTP1: Maltodextrin phosphorylase (maltopentaose) | Maltopentaose + Phosphate <=> D-Glucose 1-phosphate + Maltotetraose | cytosol | 2.4.1.1 | malP | -
MLTP2: Maltodextrin phosphorylase (maltohexaose) | Maltohexaose + Phosphate <=> D-Glucose 1-phosphate + Maltopentaose | cytosol | 2.4.1.1 | malP | -
MLTP3: Maltodextrin phosphorylase (maltoheptaose) | Maltoheptaose + Phosphate <=> D-Glucose 1-phosphate + Maltohexaose | cytosol | 2.4.1.1 | malP | -
AMALT4: Amylomaltase (maltohexaose) | Maltose + Maltohexaose => D-Glucose + Maltoheptaose | cytosol | 2.4.1.25 | malQ | -
MLTG5: Maltodextrin glucosidase (maltoheptaose) | H2O + Maltoheptaose => D-Glucose + Maltohexaose | cytosol | 3.2.1.20 | malZ | -
MLTG4: Maltodextrin glucosidase (maltohexaose) | H2O + Maltohexaose => D-Glucose + Maltopentaose | cytosol | 3.2.1.20 | malZ | -
AMALT3: Amylomaltase (maltopentaose) | Maltose + Maltopentaose => D-Glucose + Maltohexaose | cytosol | 2.4.1.25 | malQ | -
MLTG3: Maltodextrin glucosidase (maltopentaose) | H2O + Maltopentaose => D-Glucose + Maltotetraose | cytosol | 3.2.1.20, 3.2.1.74 | malZ | -
AMALT2: Amylomaltase (maltotetraose) | Maltose + Maltotetraose => D-Glucose + Maltopentaose | cytosol | 2.4.1.25 | malQ | -
MLTG2: Maltodextrin glucosidase (maltotetraose) | H2O + Maltotetraose => D-Glucose + Maltotriose | cytosol | - | malZ | -
AMALT1: Amylomaltase (maltotriose) | Maltose + Maltotriose => D-Glucose + Maltotetraose | cytosol | 2.4.1.25 | malQ | -
MLTG1: Maltodextrin glucosidase (maltotriose) | H2O + Maltotriose => D-Glucose + Maltose | cytosol | 3.2.1.20 | malZ | -
GLCRD: Glucarate dehydratase | D-Glucarate => 5-Dehydro-4-deoxy-D-glucarate + H2O | cytosol | 4.2.1.40 | gudD or gudX | -
GLTPD: Galactitol-1-phosphate dehydrogenase | Galactitol 1-phosphate + Nicotinamide adenine dinucleotide <=> H+ + Nicotinamide adenine dinucleotide - reduced + D-Tagatose 6-phosphate | cytosol | 1.1.1.251 | gatD | -
PFK_2: Phosphofructokinase | ATP + D-Tagatose 6-phosphate => ADP + H+ + D-Tagatose 1,6-biphosphate | cytosol | 2.7.1.11, 2.7.1.144, 2.7.1.56 | fruK or pfkB or (kbaY and kbaZ) | -
GUI1: Glucuronate isomerase (D-glucuronate) | D-Glucuronate <=> D-Fructuronate | cytosol | 5.3.1.12 | uxaC | -
MANAO: Mannonate oxidoreductase | D-Mannonate + Nicotinamide adenine dinucleotide <=> D-Fructuronate + H+ + Nicotinamide adenine dinucleotide - reduced | cytosol | 1.1.1.57 | uxuB | -
GUI2: Glucuronate isomerase (D-galacturonate) | D-Galacturonate <=> D-Tagaturonate | cytosol | 5.3.1.12 | uxaC | -
TAGURr: Tagaturonate reductase | D-Altronate + Nicotinamide adenine dinucleotide <=> H+ + Nicotinamide adenine dinucleotide - reduced + D-Tagaturonate | cytosol | 1.1.1.58 | uxaB | -
HPYRRx: Hydroxypyruvate reductase (NADH) | H+ + Hydroxypyruvate + Nicotinamide adenine dinucleotide - reduced => (R)-Glycerate + Nicotinamide adenine dinucleotide | cytosol | 1.1.1.26, 1.1.1.29, 1.1.1.81 | ghrA or ghrB | -
HPYRRy: Hydroxypyruvate reductase (NADPH) | H+ + Hydroxypyruvate + Nicotinamide adenine dinucleotide phosphate - reduced => (R)-Glycerate + Nicotinamide adenine dinucleotide phosphate | cytosol | 1.1.1.79, 1.1.1.81 | ghrA or ghrB | -
KG6PDC: 3-keto-L-gulonate 6-phosphate decarboxylase | 3-keto-L-gulonate-6-phosphate + H+ => CO2 + L-Xylulose 5-phosphate | cytosol | 4.1.1.85 | ulaD or sgbH | -
X5PL3E: L-xylulose 5-phosphate 3-epimerase | L-Xylulose 5-phosphate => L-Ribulose 5-phosphate | cytosol | 5.-.-.-, 5.1.3.22 | ulaE | -
LACZ: B-galactosidase | H2O + Lactose => D-Galactose + D-Glucose | cytosol | 3.2.1.23, 3.2.1.108 | lacZ or bglX | -
MNNH: D-mannonate hydrolyase | D-Mannonate => 2-Dehydro-3-deoxy-D-gluconate + H2O | cytosol | 4.2.1.8 | uxuA | -
PGLYCP: Phosphoglycolate phosphatase | 2-Phosphoglycolate + H2O => Glycolate + Phosphate | cytosol | 3.1.3.18 | gph | -
GLYCTO2: Glycolate oxidase | Glycolate + Ubiquinone-8 => Glyoxylate + Ubiquinol-8 | cytosol | - | glcD and b2978 | -
GLYCTO3: Glycolate oxidase | Glycolate + Menaquinone 8 => Glyoxylate + Menaquinol 8 | cytosol | - | glcD and b2978 | -
GLYCTO4: Glycolate oxidase | 2-Demethylmenaquinone 8 + Glycolate => 2-Demethylmenaquinol 8 + Glyoxylate | cytosol | - | glcD and b2978 | -
OBTFL: 2-Oxobutanoate formate lyase | 2-Oxobutanoate + Coenzyme A => Formate + Propanoyl-CoA | cytosol | 2.3.1.54 | tdcE or (pflA and pflB) | -
PMANM: Phosphomannomutase | D-Mannose 1-phosphate <=> D-Mannose 6-phosphate | cytosol | 5.4.2.8 | cpsG | -
PPM: Phosphopentomutase | Alpha-D-Ribose 1-phosphate <=> Alpha-D-Ribose 5-phosphate | cytosol | 5.4.2.7, 5.4.2.2 | deoB or yhfW | -
PPM2: Phosphopentomutase 2 (deoxyribose) | 2-Deoxy-D-ribose 1-phosphate <=> 2-Deoxy-D-ribose 5-phosphate | cytosol | 5.4.2.7 | deoB | -
DRPA: Deoxyribose-phosphate aldolase | 2-Deoxy-D-ribose 5-phosphate => Acetaldehyde + Glyceraldehyde 3-phosphate | cytosol | 4.1.2.4 | deoC | -
PPPNDO: Phenylpropanoate Dioxygenase | H+ + Nicotinamide adenine dinucleotide - reduced + O2 + Phenylpropanoate => Cis-3-(3-carboxyethyl)-3,5-cyclohexadiene-1,2-diol + Nicotinamide adenine dinucleotide | cytosol | 1.14.12.19 | hcaD and hcaF and hcaE and hcaC | -
DHPPD: 2,3-dihydroxyphenylpropionate dehydrogenase | Cis-3-(3-carboxyethyl)-3,5-cyclohexadiene-1,2-diol + Nicotinamide adenine dinucleotide => 3-(2,3-Dihydroxyphenyl)propanoate + H+ + Nicotinamide adenine dinucleotide - reduced | cytosol | 1.3.1.87 | hcaB | -
PEAMNO: Phenethylamine oxidase | H2O + O2 + Phenethylamine => Hydrogen peroxide + Ammonium + Phenylacetaldehyde | cytosol | 1.4.3.4, 1.4.3.22, 1.4.3.21, 1.4.3.6 | tynA | -
ALDD19xr: Aldehyde dehydrogenase (phenylacetaldehyde, NAD) | H2O + Nicotinamide adenine dinucleotide + Phenylacetaldehyde => 2 H+ + Nicotinamide adenine dinucleotide - reduced + Phenylacetic acid | cytosol | 1.2.1.5, 1.2.1.39 | feaB | -
PACCOAL: Phenylacetate-CoA ligase | ATP + Coenzyme A + Phenylacetic acid => AMP + Phenylacetyl-CoA + Diphosphate | cytosol | 6.2.1.30 | paaK | -
RBK: Ribokinase | ATP + D-Ribose => ADP + H+ + Alpha-D-Ribose 5-phosphate | cytosol | 2.7.1.15 | rbsK | -
RMI: L-rhamnose isomerase | L-Rhamnose <=> L-Rhamnulose | cytosol | 5.3.1.14 | rhaA | -
RMK: Rhamnulokinase | ATP + L-Rhamnulose => ADP + H+ + L-Rhamnulose 1-phosphate | cytosol | 2.7.1.5 | rhaB | -
TARTD: L(+)-tartrate dehydratase | L-tartrate => H2O + Oxaloacetate | cytosol | 4.2.1.32 | ttdB and ttdA | -
TAUDO: Taurine dioxygenase | 2-Oxoglutarate + O2 + Taurine => Aminoacetaldehyde + CO2 + H+ + Sulfite + Succinate | cytosol | 1.14.11.17 | tauD | -
TREHe: Alpha,alpha-trehalase | H2O + Trehalose => 2 D-Glucose | extracellular space | 3.2.1.28 | treA | -
XYLI1: Xylose isomerase | D-Xylose <=> D-Xylulose | cytosol | 5.3.1.5 | xylA | -
XYLK: Xylulokinase | ATP + D-Xylulose => ADP + H+ + D-Xylulose 5-phosphate | cytosol | 2.7.1.17 | xylB | -

Genes: frmA, feaB, puuC, uxaA, malQ, atoA, atoD, mhpF, prpE, ghrB, araA, mhpA, nanA, idnO, bglA, nagA, hcaD, hcaF, hcaE, hcaC, dgoK, kdgK, b3692, ptsH, dhaK, dhaL, ptsI, dhaM, hcaB, mhpB, dkgB, dkgA, yiaK, deoC, fucI, fucK, fucA, ygbL, fruK, gpsA, nagB, garD, galK, wcaK, melA, galU, garL, gudD, gudX, gatD, uxaC, gldA, glcD, b2978, mhpC, glpK, mhpE, hyi, ghrA, idnK, gntK, idnD, ulaD, sgbH, lacZ, bglX, aldA, aldB, adhE, fucO, acnA, acnB, malZ, malP, scpB, mtlD, scpA, uxuA, manA, uxuB, prpD, prpB, prpC, fadE, fadB, gph, pgm, yqaB, tdcE, pflA, pflB, cpsG, mhpD, tdcD, scpC, deoB, yhfW, paaK, tynA, pfkB, kbaY, kbaZ, rbsK, pta, araB, araD, sgbE, ulaF, rhaA, rhaB, rhaD, uxaB, ttdB, ttdA, tauD, gatY, gatZ, galE, galT, treC, ulaE, otsB, otsA, treF, treA, xylA, srlD, xylB